UMP biosynthesis via de novo pathway in Rhodococcus erythropolis (strain PR4 / NBRC 100887)

Class: Pyrimidine metabolism

Sub-pathway: (S)-dihydroorotate from bicarbonate
Step 2 of 3: Aspartate carbamoyltransferase catalytic subunit, gene pyrB (RER_30000), UniProt C0ZZC3, EC 2.1.3.2
  carbamoyl phosphate + L-aspartate = N-carbamoyl-L-aspartate + phosphate + H(+) [RHEA:20013]
  Function: Catalyzes the condensation of carbamoyl phosphate and aspartate to form carbamoyl aspartate and inorganic phosphate, the committed step in the de novo pyrimidine nucleotide biosynthesis pathway.
  Evidence for the pathway: by sequence model

Sub-pathway: orotate from (S)-dihydroorotate (quinone route)
Step 1 of 1: Dihydroorotate dehydrogenase (quinone), gene pyrD (RER_32110), UniProt C0ZZY4, EC 1.3.5.2
  (S)-dihydroorotate + a quinone = orotate + a quinol [RHEA:30187]
  Cofactors: FMN
  Location: Cell membrane; Peripheral membrane protein
  Function: Catalyzes the conversion of dihydroorotate to orotate with quinone as electron acceptor.
  Evidence for the pathway: by sequence model
